A compound

Properties
Formula: C13H10O4
Exact mass: 230.0579
Mol weight: 230.22

Reactions
1-Hydro-1,1a-dihydroxy-9-fluorenone + H2O <=> this compound + 2 H+ (R07800, EC 1.3.-.-)
this compound + Oxygen <=> 2-Hydroxy-6-oxo-6-(2-carboxyphenyl)-hexa-2,4-dienoate (R07801, EC 1.13.-.-)

Pathways
Polycyclic aromatic hydrocarbon degradation (map00624)
Metabolic pathways (map01100)
Microbial metabolism in diverse environments (map01120)

This compound is 2,3-Dihydroxy-2'-carboxybiphenyl.
KEGG compound C16263

Cross-references
PubChem: 47205571
ChEBI: 80406
J-GLOBAL: J676.697H
